RHOA (ras homolog gene family, member A)
Signalling relations curated in SPIKE. Organism: Homo sapiens.

Member of: Rho GTPases (family)
Upstream: G beta gamma/C  activates (+) RHOA by physical interaction [Vogt 2007, PMID 17300916]
Upstream: MIR155HG inhibits (-) RHOA [Kong 2008, PMID 18794355]
Upstream: MIR31 inhibits (-) RHOA. Luciferase activity assay [Valastyan 2009, PMID 19524507]
Upstream: MIR155 inhibits (-) RHOA. immunoblotting [Kong 2008, PMID 18794355]
Upstream: NET1 activates (+) RHOA. Although shown here in Xenopus, it is also known in human [Miyakoshi 2004, PMID 15008826]
Upstream: ARHGEF18 activates (+) RHOA [Tanegashima 2008, PMID 18256687] [Tsuji 2010, PMID 20810787]
Upstream: ARHGEF19 activates (+) RHOA [Wang 2004, PMID 15485661]
Upstream: TGFBR2 activates (+) RHOA. Extracted automatically from Kegg XML filespath:hsa04350

The mechanism of the regulation is not described, and possibly is indirect. [Bhowmick 2001, PMID 11160820]
Upstream: TGFbR activates (+) RHOA. Possibly indirect [Bhowmick 2001, PMID 11160820]
Upstream: CTNND1 inhibits (-) RHOA. Extracted automatically from Kegg XML filespath:hsa04520
Upstream: NFkB activates (+) RHOA by transcription regulation [Goto 2009, PMID 20006706]
Upstream: STAT6 activates (+) RHOA by transcription regulation [Goto 2009, PMID 20006706]
Upstream: SMURF1 inhibits (-) RHOA by ubiquitination [Ozdamar 2005, PMID 15761148]
Upstream: ECT2 activates (+) RHOA [Glotzer 2005, PMID 15774750]
Upstream: ARHGEF2 activates (+) RHOA [Tsuji 2010, PMID 20810787]
Upstream: DAAM1 activates (+) RHOA [Tsuji 2010, PMID 20810787]
Downstream: RHOA activates (+) PLD1 by physical interaction [Cai 2001, PMID 11311142] [Genth 2003, PMID 12593858]
Downstream: RHOA activates (+) DIAPH1 by physical interaction [Rose 2005, PMID 15864301] [Nusser 2006, PMID 16109481]
Downstream: RHOA activates (+) ROCK2 by physical interaction [Singh 2001, PMID 11350930]
Downstream: RHOA activates (+) ROCK1/2 by physical interaction [Singh 2001, PMID 11350930]
Downstream: RHOA activates (+) CIT by physical interaction [Schmidt 2007, PMID 17332740]
Downstream: RHOA activates (+) PKN2 by physical interaction [Lim 2008, PMID 18835241]
Downstream: RHOA activates (+) ROCK1 [Glotzer 2005, PMID 15774750]
Interacts with: RAP1GDS1 (IP) [PMID 16189514]; PDE6D (IP) [PMID 16189514]; ARHGDIA (IP) [PMID 16189514, 17353931]; AGER (IP) [PMID 19944695]; SH3BP1 (IP) [PMID 16189514]; ARHGEF5 (Y2H) [PMID 17145710]; RHOH [PMID 15670823]; RABAC1 (IP) [PMID 16189514]; ARHGEF2 (IP) [PMID 16189514]; CNKSR1 (IP) [PMID 15670823, 16189514]; ROCK1 (Y2H) [PMID 9535835, 14660612, 17145710]; HLA-B (Y2H) [PMID 17145710, 17353931]; NGEF [PMID 18256687]; ARHGEF11 (Y2H) [PMID 17145710]; UBC (IP) [PMID 15710384]; VAV1 [PMID 18511940]; ARHGEF19 [PMID 18256687]; DEF6 (IP) [PMID 16189514]; SMURF1 (IP) [PMID 15710384]; ARHGAP1 (IP) [PMID 11927263, 16189514]; RTKN (IP) [PMID 10648558, 16189514, 18256687]; PKN1 (IP) [PMID 10619026, 16189514]; DAAM1 [PMID 11779461]; DVL2 [PMID 12533515]; TGM2 (IP) [PMID 16189514]
Interacts with: ARHGEF12 (Y2H) [PMID 17145710]; PITPNM1 (IP) [PMID 16189514]; SRGAP1 (IP) [PMID 16189514]; TIMELESS [PMID 12006984]